# GMPPA
Organism: Homo sapiens

Complexes listed under this subunit:
1. GMPPA, GMPPB x2 [ComplexPortal, Havugimana2012, PDB, hu.MAP3; PMID 14755292, 33986552; PDB:7d74, PDB:7D74, PDB:7D72, PDB:7d72, PDB:7D73, PDB:7d73]